MNXR181139: alcohol dehydrogenase [NAD(P)+]

Reaction: NADH (MNXM10) + H(+) (MNXM1) + Phellandral (MNXM74856) = (1R,2R,4S)-isodihydrocarveol (MNXM4903) + NAD(+) (MNXM8)
Mass and charge balanced.
Compounds:
- NADH (MNXM10; chebi:57945), C21H27N7O14P2, charge -2, SMILES NC(=O)C1=CN([C@@H]2O[C@H](COP(=O)([O-])OP(=O)([O-])OC[C@H]3O[C@@H](N4C=NC5=C4N=CN=C5N)[C@H](O)[C@@H]3O)[C@@H](O)[C@H]2O)C=CC1
- H(+) (MNXM1; mnx:PROTON), H, charge 1, SMILES [H+]
- Phellandral (MNXM74856; chebi:167401), C10H16O, charge 0, SMILES CC(C)C1CC=C(C=O)CC1
- (1R,2R,4S)-isodihydrocarveol (MNXM4903; chebi:150), C10H18O, charge 0, SMILES C=C(C)[C@H]1CC[C@@H](C)[C@H](O)C1
- NAD(+) (MNXM8; chebi:57540), C21H26N7O14P2, charge -1, SMILES NC(=O)C1=CC=C[N+]([C@@H]2O[C@H](COP(=O)([O-])OP(=O)([O-])OC[C@H]3O[C@@H](N4C=NC5=C4N=CN=C5N)[C@H](O)[C@@H]3O)[C@@H](O)[C@H]2O)=C1
EC numbers: 1.1.1.71 (alcohol dehydrogenase [NAD(P)(+)])

The same reaction in each source database:
- ModelSEED rxn35803 (alcohol dehydrogenase [NAD(P)+]; ALCOHOL-DEHYDROGENASE-NADP+-RXN.c.metaexp.CPD-10032_CPD-12467_NAD_NADH; alcohol dehydrogenase [NAD(P)]; alcohol:NAD(P)+ oxidoreductase; aldehyde reductase (NADPH/NADH); retinal reductase): NAD + (1R,2R,4S)-Iso-dihydrocarveol = NADH + H+ + 4-isopropylcyclohexenecarbaldehyde
